Data on one enzyme class from the literature (BRENDA) (part 3 of 6)
Reaction: ATP + L-tryptophan + tRNATrp = AMP + diphosphate + L-tryptophyl-tRNATrp
Reaction and mechanism in Bacillus subtilis: ATP + L-tryptophan + tRNATrp = AMP + diphosphate + L-tryptophyl-tRNATrp (2-step reaction, tRNATrp substrate recognition, mechanism and modeling) [Jia 2002]
Natural substrates and products in Bacillus subtilis: ATP + L-tryptophan + tRNATrp -> AMP + diphosphate + L-tryptophan-tRNATrp [Jia 2002, Xu 2002]
Substrates and products in Bacillus subtilis: ATP + L-tryptophan + tRNATrp -> AMP + diphosphate + L-tryptophan-tRNATrp [Chow 1992, Ala 1993, Hogue 1996, Jia 2004]; tryptophan-dependent ATP-diphosphate exchange: tryptophan + ATP + enzyme /Trp-AMP-enzyme + diphosphate [Chow 1992]; ATP + L-tryptophan + tRNATrp -> AMP + diphosphate + L-tryptophan-tRNATrp (2-step reaction, tRNATrp substrate recognition, mechanism and modeling) [Jia 2002]; enzyme also performs the ATP-diphosphate exchange reaction [Jia 2002]; ATP + L-tryptophan + tRNATrp -> AMP + diphosphate + L-tryptophan-tRNATrp (the 3 base pairs G2.C71, G3.C70, and G4.C69 are important identity elements in the tRNA acceptor stem providing tRNA substrate recognition for the enzyme, also the G73 discriminator base is involved in the recognition but cannot itself confer efficient aminoacylation activity) [Xu 2002]; ATP + 5-hydroxy-L-tryptophan + tRNATrp -> AMP + diphosphate + 5-hydroxy-L-tryptophan-tRNATrp (mutant enzyme V144P selectively aminoacylates the cognate mutant opal suppressor tRNATrp(UCA) with 5-hydroxy-L-tryptophan and not with any endogenous amino acid) [Zhang 2004]; ATP + L-tryptophan + tRNATrp -> AMP + diphosphate + L-tryptophan-tRNATrp (BsTRpRS charges only the cognate mutant opal suppressor tRNATrp(UCA) and not endogenous mammalian tRNAs) [Zhang 2004]
Cofactors in Bacillus subtilis: ATP [Jia 2002, Xu 2002]
Metals and ions in Bacillus subtilis: Mg2+ (required) [Xu 2002]
KM in Bacillus subtilis: 0.00018 mM for tRNATrp (pH 7.5, 22°C, wild-type enzyme) [Jia 2002]; 0.00022 mM for tRNATrp (pH 7.5, 22°C, deletion 108-122 mutant) [Jia 2002]; 0.00052 mM for tRNATrp (pH 7.5, 22°C, deletion 234-238 mutant) [Jia 2002]; 0.00073 mM for L-tryptophan (pH 7.5, 22°C, wild-type enzyme) [Jia 2002]; 0.0021 mM for L-tryptophan (pH 7.5, 22°C, deletion 108-122 mutant) [Jia 2002]; 0.0023 mM for L-tryptophan (pH 7.5, 22°C, deletion 234-238 mutant) [Jia 2002]; kinetic investigation of enzyme activity with diverse tRNATrp mutants [Xu 2002]; 0.0005 mM for tRNATrp (22°C, pH 7.5, tRNATrp from Bacillus subtilis, mutant enzyme K149R, aminoacylation) [Jia 2004]; 0.00061 mM for tRNATrp (22°C, pH 7.5, tRNATrp from Bacillus subtilis, wild-type enzyme, aminoacylation) [Jia 2004]; 0.00087 mM for tRNATrp (22°C, pH 7.5, tRNATrp from Bacillus subtilis, mutant enzyme K149E, aminoacylation) [Jia 2004]; 0.00088 mM for tRNATrp (22°C, pH 7.5, tRNATrp from Bacillus subtilis, mutant enzyme E153D, aminoacylation) [Jia 2004]; 0.00113 mM for tRNATrp (22°C, pH 7.5, tRNATrp from Bacillus subtilis, mutant enzyme E153K, aminoacylation) [Jia 2004]; 0.00121 mM for tRNATrp (22°C, pH 7.5, tRNATrp from Bacillus subtilis, mutant enzyme K149G, aminoacylation) [Jia 2004]; 0.00123 mM for tRNATrp (22°C, pH 7.5, tRNATrp from Bacillus subtilis, mutant enzyme E153G, aminoacylation) [Jia 2004]; 0.00126 mM for tRNATrp (22°C, pH 7.5, tRNATrp from Bacillus subtilis, mutant enzyme K149D/E153R, aminoacylation) [Jia 2004]; 0.0033 mM for Trp (25°C, pH 9.0, mutant enzyme E153D, activation of Trp) [Jia 2004]; 0.0037 mM for Trp (25°C, pH 9.0, mutant enzyme K149E, activation of Trp) [Jia 2004]; 0.0038 mM for Trp (25°C, pH 9.0, mutant enzyme K149G, activation of Trp) [Jia 2004]; 0.0046 mM for Trp (25°C, pH 9.0, wild-type enzyme, activation of Trp) [Jia 2004]; 0.0099 mM for Trp (25°C, pH 9.0, mutant enzyme K149R, activation of Trp) [Jia 2004]; 0.041 mM for ATP (25°C, pH 9.0, mutant enzyme K149G, activation of Trp) [Jia 2004]; 0.046 mM for ATP (25°C, pH 9.0, mutant enzyme K149E, activation of Trp) [Jia 2004]; 0.048 mM for ATP (25°C, pH 9.0, mutant enzyme E153D, activation of Trp) [Jia 2004]; 0.06 mM for Trp (25°C, pH 9.0, mutant enzyme K149D/E153R, activation of Trp) [Jia 2004]; 0.065 mM for ATP (25°C, pH 9.0, wild-type enzyme, activation of Trp) [Jia 2004]; 0.121 mM for ATP (25°C, pH 9.0, mutant enzyme K149R, activation of Trp) [Jia 2004]; 0.128 mM for Trp (25°C, pH 9.0, mutant enzyme E153K, activation of Trp) [Jia 2004]
KM in Bacillus subtilis: 0.278 mM for ATP (25°C, pH 9.0, mutant enzyme K149D/E153R, activation of Trp) [Jia 2004]; 1.552 mM for ATP (25°C, pH 9.0, mutant enzyme E153K, activation of Trp) [Jia 2004]
kcat in Bacillus subtilis: 0.59 s-1 for L-tryptophan (pH 7.5, 22°C, deletion 234-238 mutant) [Jia 2002]; 0.59 s-1 for tRNATrp (pH 7.5, 22°C, deletion 234-238 mutant) [Jia 2002]; 0.61 s-1 for L-tryptophan (pH 7.5, 22°C, deletion 108-122 mutant) [Jia 2002]; 0.61 s-1 for tRNATrp (pH 7.5, 22°C, deletion 108-122 mutant) [Jia 2002]; 0.9 s-1 for L-tryptophan (pH 7.5, 22°C, wild-type enzyme) [Jia 2002]; 0.9 s-1 for tRNATrp (pH 7.5, 22°C, wild-type enzyme) [Jia 2002]; 6.08 s-1 for L-tryptophan (pH 7.5, 22°C, deletion 108-122 mutant) [Jia 2002]; 6.08 s-1 for tRNATrp (pH 7.5, 22°C, deletion 108-122 mutant) [Jia 2002]; 6.08 s-1 for L-tryptophan (pH 7.5, 22°C, deletion 234-238 mutant) [Jia 2002]; 6.08 s-1 for tRNATrp (pH 7.5, 22°C, deletion 234-238 mutant) [Jia 2002]; 0.016 s-1 for tRNATrp (22°C, pH 7.5, tRNATrp from Bacillus subtilis, mutant enzyme K149D/E153R, aminoacylation) [Jia 2004]; 0.02 s-1 for tRNATrp (22°C, pH 7.5, tRNATrp from Bacillus subtilis, mutant enzyme E153K, aminoacylation) [Jia 2004]; 0.03 s-1 for tRNATrp (22°C, pH 7.5, tRNATrp from Bacillus subtilis, mutant enzyme E153D, aminoacylation) [Jia 2004]; 0.32 s-1 for tRNATrp (22°C, pH 7.5, tRNATrp from Bacillus subtilis, mutant enzyme K149R, 0.32 aminoacylation) [Jia 2004]; 0.32 s-1 for tRNATrp (22°C, pH 7.5, tRNATrp from Bacillus subtilis, wild-type enzyme, aminoacylation) [Jia 2004]; 0.67 s-1 for tRNATrp (22°C, pH 7.5, tRNATrp from Bacillus subtilis, mutant enzyme K149E, aminoacylation) [Jia 2004]; 0.78 s-1 for tRNATrp (22°C, pH 7.5, tRNATrp from Bacillus subtilis, mutant enzyme K149G, aminoacylation) [Jia 2004]; 2-8 s-1 for Trp (25°C, pH 9.0, mutant enzyme K149D/E153R, activation of Trp) [Jia 2004]; 15 s-1 for ATP (25°C, pH 9.0, mutant enzyme K149G, activation of Trp) [Jia 2004]; 15 s-1 for Trp (25°C, pH 9.0, mutant enzyme K149G, activation of Trp) [Jia 2004]; 16 s-1 for ATP (25°C, pH 9.0, mutant enzyme K149E, activation of Trp) [Jia 2004]; 16 s-1 for Trp (25°C, pH 9.0, mutant enzyme K149E, activation of Trp) [Jia 2004]; 17 s-1 for ATP (25°C, pH 9.0, mutant enzyme E153D, activation of Trp) [Jia 2004]; 18 s-1 for Trp (25°C, pH 9.0, mutant enzyme E153D, activation of Trp) [Jia 2004]; 22 s-1 for ATP (25°C, pH 9.0, wild-type enzyme, activation of Trp) [Jia 2004]; 22 s-1 for Trp (25°C, pH 9.0, wild-type enzyme, activation of Trp) [Jia 2004]; 27 s-1 for ATP (25°C, pH 9.0, mutant enzyme K149D/E153R, activation of Trp) [Jia 2004]; 46 s-1 for ATP (25°C, pH 9.0, mutant enzyme K149R, activation of Trp) [Jia 2004]
kcat in Bacillus subtilis: 46 s-1 for Trp (25°C, pH 9.0, mutant enzyme K149R, activation of Trp) [Jia 2004]; 419 s-1 for ATP (25°C, pH 9.0, mutant enzyme E153K, activation of Trp) [Jia 2004]; 419 s-1 for Trp (25°C, pH 9.0, mutant enzyme E153K, activation of Trp) [Jia 2004]
Variants in Bacillus subtilis: W92A (mutant enzymes Trp92 to Phe, Trp92 to Gln and Trp92 to Ala. Mutant enzymes are inactive in partial reaction of Trp-activation and in overall reaction of tRNA tryptophanylation) [Chow 1992]; W92F (mutant enzymes Trp92 to Phe, Trp92 to Gln and Trp92 to Ala. Mutant enzymes are inactive in partial reaction of Trp-activation and in overall reaction of tRNA tryptophanylation) [Chow 1992]; W92Q (mutant enzymes Trp92 to Phe, Trp92 to Gln and Trp92 to Ala. Mutant enzymes are inactive in partial reaction of Trp-activation and in overall reaction of tRNA tryptophanylation) [Chow 1992]; construction of deletion mutants with decreased activity by deletion of residues 108-122, causing loss of 44% activity, or 234-238, causing loss of 80% activity, or both parts, resulting in an inactive mutant enzyme, deletion of residues 234-238 affected the normally induced expression at 37°C [Jia 2002]; construction of tRNATrp mutants altered in the acceptor stem region, overview [Xu 2002]; E153D (ratio of turnover number to Km-value for ATP is 109% of wild-type value, ratio of turnover number to Km-value for Trp is 114% of wild-type value, ratio of turnover number to Km-value for Bacillus subtilis tRNATrp is 89% of wild-type value) [Jia 2004]; E153G (no detectable activity in activation of Trp unless tRNATRp is added to the reaction) [Jia 2004]; E153K (ratio of turnover number to Km-value for ATP is 79% of wild-type value, ratio of turnover number to Km-value for Trp is 68% of wild-type value, ratio of turnover number to Km-value for Bacillus subtilis tRNATrp is 3% of wild-type value) [Jia 2004]; K149D/E153R (ratio of turnover number to Km-value for ATP is 30% of wild-type value, ratio of turnover number to Km-value for Trp is 10% of wild-type value, ratio of turnover number to Km-value for Bacillus subtilis tRNATrp is 1% of wild-type value) [Jia 2004]; K149E (ratio of turnover number to Km-value for ATP is 99.7% of wild-type value, ratio of turnover number to Km-value for Trp is 89% of wild-type value, ratio of turnover number to Km-value for Bacillus subtilis tRNATrp is 37% of wild-type value) [Jia 2004]; K149G (ratio of turnover number to Km-value for ATP is 111% of wild-type value, ratio of turnover number to Km-value for Trp is 88% of wild-type value, ratio of turnover number to Km-value for Bacillus subtilis tRNATrp is 55% of wild-type value) [Jia 2004]; K149R (ratio of turnover number to Km-value for ATP is 112% of wild-type value, ratio of turnover number to Km-value for Trp is 98% of wild-type value, ratio of turnover number to Km-value for Bacillus subtilis tRNATrp is 64% of wild-type value) [Jia 2004]
Variants in Bacillus subtilis: V144P (mutant selectively aminoacylates the cognate mutant opal suppressor tRNATrp(UCA) with 5-hydroxy-L-tryptophan and not with any endogenous amino acid) [Zhang 2004]
pH optimum in Bacillus subtilis: 7.5 (assay at) [Jia 2002]; 7.8 (assay at) [Xu 2002]
Temperature optimum in Bacillus subtilis: 22 °C (assay at) [Jia 2002, Xu 2002]; 25 °C (exchange reaction assay at) [Jia 2002]
Cloning in Bacillus subtilis: Trp92 to Phe mutant enzyme [Chow 1992]; overexpressed in Escherichia coli [Ala 1993]; expressionof wild-type and mutant enzymes in Escherichia coli strain JM109 [Jia 2002]
Purification in Bacillus subtilis: Trp92 to Phe mutant enzyme [Chow 1992]; recombinant enzyme and mutants from Escherichia coli JM109, to homogeneity [Jia 2002]
Natural substrates and products in Aeropyrum pernix K1: ATP + L-tryptophan + tRNATrp -> AMP + diphosphate + L-tryptophyl-tRNATrp [Tsuchiya 2009]
Substrates and products in Aeropyrum pernix K1: ATP + L-tryptophan + tRNAArg -> AMP + diphosphate + L-tryptophyl-tRNAArg [Tsuchiya 2009]; ATP + L-tryptophan + tRNATrp(A36C) -> AMP + diphosphate + L-tryptophyl-tRNATrp(A36C) (substrate mutant) [Tsuchiya 2009]; ATP + L-tryptophan + tRNATrp(A36G) -> AMP + diphosphate + L-tryptophyl-tRNATrp(A36G) (substrate mutant) [Tsuchiya 2009]; ATP + L-tryptophan + tRNATrp(A36U) -> AMP + diphosphate + L-tryptophyl-tRNATrp(A36U) (substrate mutant) [Tsuchiya 2009]; ATP + L-tryptophan + tRNATrp(A36U, A73G) -> AMP + diphosphate + L-tryptophyl-tRNATrp(A36U, A73G) (substrate mutant) [Tsuchiya 2009]; ATP + L-tryptophan + tRNATrp(A73C) -> AMP + diphosphate + L-tryptophyl-tRNATrp(A73C) (substrate mutant) [Tsuchiya 2009]; ATP + L-tryptophan + tRNATrp(A73G) -> AMP + diphosphate + L-tryptophyl-tRNATrp(A73G) (substrate mutant) [Tsuchiya 2009]; ATP + L-tryptophan + tRNATrp(A73U) -> AMP + diphosphate + L-tryptophyl-tRNATrp(A73U) (substrate mutant) [Tsuchiya 2009]; ATP + L-tryptophan + tRNATrp(C34A) -> AMP + diphosphate + L-tryptophyl-tRNATrp(C34A) (substrate mutant) [Tsuchiya 2009]; ATP + L-tryptophan + tRNATrp(C34G) -> AMP + diphosphate + L-tryptophyl-tRNATrp(C34G) (substrate mutant) [Tsuchiya 2009]; ATP + L-tryptophan + tRNATrp(C34U) -> AMP + diphosphate + L-tryptophyl-tRNATrp(C34U) (substrate mutant) [Tsuchiya 2009]; ATP + L-tryptophan + tRNATrp(C35A) -> AMP + diphosphate + L-tryptophyl-tRNATrp(C35A) (substrate mutant) [Tsuchiya 2009]; ATP + L-tryptophan + tRNATrp(C35G) -> AMP + diphosphate + L-tryptophyl-tRNATrp(C35G) (substrate mutant) [Tsuchiya 2009]; ATP + L-tryptophan + tRNATrp(C35U) -> AMP + diphosphate + L-tryptophyl-tRNATrp(C35U) (substrate mutant) [Tsuchiya 2009]; ATP + L-tryptophan + tRNATrp(G1A-C72U) -> AMP + diphosphate + L-tryptophyl-tRNATrp(G1A-C72U) (substrate mutant) [Tsuchiya 2009]; ATP + L-tryptophan + tRNATrp(G1C-G72G) -> AMP + diphosphate + L-tryptophyl-tRNATrp(G1C-G72G) (substrate mutant) [Tsuchiya 2009]; ATP + L-tryptophan + tRNATrp(G1U-C72A) -> AMP + diphosphate + L-tryptophyl-tRNATrp(G1U-C72A) (substrate mutant) [Tsuchiya 2009]; ATP + L-tryptophan + tRNATrp(G2A-C71U) -> AMP + diphosphate + L-tryptophyl-tRNATrp(G2A-C71U) (substrate mutant) [Tsuchiya 2009]; ATP + L-tryptophan + tRNATrp(G2C-G71G) -> AMP + diphosphate + L-tryptophyl-tRNATrp(G2C-G71G) (substrate mutant) [Tsuchiya 2009]; ATP + L-tryptophan + tRNATrp(G2U-C71A) -> AMP + diphosphate + L-tryptophyl-tRNATrp(G2U-C71A) (substrate mutant) [Tsuchiya 2009]; ATP + L-tryptophan + tRNATrp(HOG1) -> AMP + diphosphate + L-tryptophyl-tRNATrp(HOG1) (substrate mutant) [Tsuchiya 2009]
Substrates and products in Aeropyrum pernix K1: ATP + L-tryptophan + tRNATrp(pppG1) -> AMP + diphosphate + L-tryptophyl-tRNATrp(pppG1) (substrate mutant) [Tsuchiya 2009]
Cofactors in Aeropyrum pernix K1: ATP [Tsuchiya 2009]
KM in Aeropyrum pernix K1: 0.0012 mM for tRNATrp [Tsuchiya 2009]; 0.0017 mM for tRNATrp(A73C) (substrate mutant, pH 7.5, 60°C) [Tsuchiya 2009]; 0.0019 mM for tRNATrp(G2C-G71G) (substrate mutant, pH 7.5, 60°C) [Tsuchiya 2009]; 0.0021 mM for tRNAArg (pH 7.5, 60°C) [Tsuchiya 2009]; 0.0051 mM for tRNATrp(A73U) (substrate mutant, pH 7.5, 60°C) [Tsuchiya 2009]; 0.0053 mM for tRNATrp(A36G) (substrate mutant, pH 7.5, 60°C) [Tsuchiya 2009]; 0.0055 mM for tRNATrp(G1C-G72G) (substrate mutant, pH 7.5, 60°C) [Tsuchiya 2009]; 0.0058 mM for tRNATrp(G2U-C71A) (substrate mutant, pH 7.5, 60°C) [Tsuchiya 2009]; 0.0058 mM for tRNATrp(A73G) (substrate mutant, pH 7.5, 60°C) [Tsuchiya 2009]; 0.0058 mM for tRNATrp(A36U) (substrate mutant, pH 7.5, 60°C) [Tsuchiya 2009]; 0.0059 mM for tRNATrp(A36C) (substrate mutant, pH 7.5, 60°C) [Tsuchiya 2009]; 0.006 mM for tRNATrp(HOG1) (substrate mutant, pH 7.5, 60°C) [Tsuchiya 2009]; 0.0098 mM for tRNATrp(A36U, A73G) (substrate mutant, pH 7.5, 60°C) [Tsuchiya 2009]; 0.012 mM for tRNATrp(pppG1) (substrate mutant, pH 7.5, 60°C) [Tsuchiya 2009]; 0.014 mM for tRNATrp(C35A) (substrate mutant, pH 7.5, 60°C) [Tsuchiya 2009]; 0.015 mM for tRNATrp(G2A-C71U) (substrate mutant, pH 7.5, 60°C) [Tsuchiya 2009]; 0.021 mM for tRNATrp(G1U-C72A) (substrate mutant, pH 7.5, 60°C) [Tsuchiya 2009]; 0.021 mM for tRNATrp(C35U) (substrate mutant, pH 7.5, 60°C) [Tsuchiya 2009]; 0.025 mM for tRNATrp(G1A-C72U) (substrate mutant, pH 7.5, 60°C) [Tsuchiya 2009]; 0.038 mM for tRNATrp(C34G) (substrate mutant, pH 7.5, 60°C) [Tsuchiya 2009]; 0.038 mM for tRNATrp(C35G) (substrate mutant, pH 7.5, 60°C) [Tsuchiya 2009]; 0.048 mM for tRNATrp(C34U) (substrate mutant, pH 7.5, 60°C) [Tsuchiya 2009]; 0.06 mM for tRNATrp(C34A) (substrate mutant, pH 7.5, 60°C) [Tsuchiya 2009]
kcat in Aeropyrum pernix K1: 0.079 s-1 for tRNATrp(C35G) (substrate mutant, pH 7.5, 60°C) [Tsuchiya 2009]; 0.11 s-1 for tRNATrp(C34U) (substrate mutant, pH 7.5, 60°C) [Tsuchiya 2009]; 0.13 s-1 for tRNATrp(C34G) (substrate mutant, pH 7.5, 60°C) [Tsuchiya 2009]; 0.15 s-1 for tRNATrp(C35A) (substrate mutant, pH 7.5, 60°C) [Tsuchiya 2009]; 0.16 s-1 for tRNAArg (pH 7.5, 60°C) [Tsuchiya 2009]; 0.17 s-1 for tRNATrp(C34A) (substrate mutant, pH 7.5, 60°C) [Tsuchiya 2009]; 0.27 s-1 for tRNATrp(A36U, A73G) (substrate mutant, pH 7.5, 60°C) [Tsuchiya 2009]; 0.34 s-1 for tRNATrp(G1C-G72G) (substrate mutant, pH 7.5, 60°C) [Tsuchiya 2009]; 0.46 s-1 for tRNATrp(G1U-C72A) (substrate mutant, pH 7.5, 60°C) [Tsuchiya 2009]; 0.47 s-1 for tRNATrp(C35U) (substrate mutant, pH 7.5, 60°C) [Tsuchiya 2009]; 0.62 s-1 for tRNATrp(A73G) (substrate mutant, pH 7.5, 60°C) [Tsuchiya 2009]; 1.7 s-1 for tRNATrp(G2C-G71G) (substrate mutant, pH 7.5, 60°C) [Tsuchiya 2009]; 2.3 s-1 for tRNATrp(G1A-C72U) (substrate mutant, pH 7.5, 60°C) [Tsuchiya 2009]; 3.2 s-1 for tRNATrp(HOG1) (substrate mutant, pH 7.5, 60°C) [Tsuchiya 2009]; 4.4 s-1 for tRNATrp(A36G) (substrate mutant, pH 7.5, 60°C) [Tsuchiya 2009]; 4.5 s-1 for tRNATrp(pppG1) (substrate mutant, pH 7.5, 60°C) [Tsuchiya 2009]; 5.5 s-1 for tRNATrp(A73C) (substrate mutant, pH 7.5, 60°C) [Tsuchiya 2009]; 6.1 s-1 for tRNATrp(A73U) (substrate mutant, pH 7.5, 60°C) [Tsuchiya 2009]; 7.2 s-1 for tRNATrp(G2U-C71A) (substrate mutant, pH 7.5, 60°C) [Tsuchiya 2009]; 11 s-1 for tRNATrp(A36C) (substrate mutant, pH 7.5, 60°C) [Tsuchiya 2009]; 16 s-1 for tRNATrp (pH 7.5, 60°C) [Tsuchiya 2009]; 19 s-1 for tRNATrp(G2A-C71U) (substrate mutant, pH 7.5, 60°C) [Tsuchiya 2009]; 21 s-1 for tRNATrp(A36U) (substrate mutant, pH 7.5, 60°C) [Tsuchiya 2009]
pH optimum in Aeropyrum pernix K1: 7.5 (tryptophanylation assay) [Tsuchiya 2009]
Temperature optimum in Aeropyrum pernix K1: 60 °C (tryptophanylation assay) [Tsuchiya 2009]
Cloning in Aeropyrum pernix K1: the trpS gene is cloned into the pET30a+ vector for expression in Escherichia coli BL21-CodonPlus DE3-RIL cells [Tsuchiya 2009]
Purification in Aeropyrum pernix K1: by affinity chromatography using a Cibacron Blue 3GA column [Tsuchiya 2009]
Reaction and mechanism in Geobacillus stearothermophilus: ATP + L-tryptophan + tRNATrp = AMP + diphosphate + L-tryptophyl-tRNATrp (random, bi-bi kinetic scheme mechanism, KMSKS motif loop is involved in the catalytic mechanism) [Retailleau 2003]; ATP + L-tryptophan + tRNATrp = AMP + diphosphate + L-tryptophyl-tRNATrp (a nested, nonlinear model for the sum of metal-free and metal-catalyzed activities and its use in determining metal-free enzyme activity jointly with transition-state metal binding affinity is described, by fitting observed values obtained from Mg2+-depleted assays with increasing EDTA concentrations at known Mg2+ concentrations. Trp activation by TrpRS falls asymptotically to a plateau value 5 orders of magnitude below that observed for the Mg2+-supplemented enzyme at EDTA concentrations that reduce the free metal concentration to below 1 pmolar. The fitted regression model parameters yield a relative rate acceleration of 93000 attributable to the catalytic effect of Mg2+ and an enhanced transition state binding of Mg2+. Factorial analysis indicates that 80% of the reduction in free energy of activation effected by TrpRS arises from protein-ligand interactions) [Weinreb 2008]
Natural substrates and products in Geobacillus stearothermophilus: ATP + L-tryptophan + tRNATrp -> AMP + diphosphate + L-tryptophan-tRNATrp [Retailleau 2003]; ATP + L-tryptophan + tRNATrp -> AMP + diphosphate + L-tryptophanyl-tRNATrp [Kapustina 2006, Pham 2007]; ATP + L-tryptophan + tRNATrp -> AMP + diphosphate + L-tryptophyl-tRNATrp [Weinreb 2014, Sapienza 2016, Williams 2016]; an ancestral tryptophanyl-tRNA synthetase precursor achieves high catalytic rate enhancement without ordered ground-state tertiary structures [Sapienza 2016]
Substrates and products in Geobacillus stearothermophilus: ATP + L-tryptophan + tRNATrp -> AMP + diphosphate + L-tryptophan-tRNATrp [Carter Jr. 1994, Winter 1977, Carter 1982, Coleman 1984]; enzyme also performs the ATP-diphosphate exchange reaction [Retailleau 2003]; ATP + L-tryptophan + tRNATrp -> AMP + diphosphate + L-tryptophanyl-tRNATrp (a two-step reaction of amino acid activation followed by aminoacylation, catalysis of amino acid activation involves three allosteric states: 1.open, 2. closed pre-transition state involving Mg2+ and an active site lysine residue, and 3. closed producs, the interconversions of these states entail significant domain motions driven by ligand binding, molecular dynamic simulations, overview) [Kapustina 2006]; ligand-linked conformational stability changes associated with this catalytic cycle, overview [Kapustina 2006]; TrpRS MCD catalytic activity verifies a key prediction of the Rodin-Ohno hypothesis, overview [Pham 2007]; the enzyme also accepts L-tyrosine as substrate, albeit with lower catalytic efficiency [Weinreb 2014]
Cofactors in Geobacillus stearothermophilus: ATP (assemble of the ATP binding site by domain movement, acts as a key allosteric effector on the enzyme, conformational trigger, not requiring tryptophan pocket ligands, enzyme forms high-affinity complexes at low ATP concentration and low-affinity complexes at high ATP concentration) [Retailleau 2003]; ATP (Mg2+-ATP interactions are coupled to interactions between ATP and active-site lysine side-chains) [Kapustina 2006]; ATP [Pham 2007, Weinreb 2014, Sapienza 2016, Williams 2016]; indolmycin and ATP form a ternary complex with BsTrpRS [Williams 2016]
Metals and ions in Geobacillus stearothermophilus: Mg2+ (required) [Retailleau 2003, Weinreb 2014, Sapienza 2016, Williams 2016]; Mg2+ (Mg2+-ATP interactions are coupled to interactions between ATP and active-site lysine side-chains) [Kapustina 2006]; Mg2+ [Pham 2007, Weinreb 2008]; Mn2+ (replacing Mg2+ with Mn2+ reduces the specificity for L-tryptophan, increasing the relative activation of L-tyrosine by about 3.5fold) [Weinreb 2014]
Inhibitors (-) in Geobacillus stearothermophilus: indolmycin [Retailleau 2003]; indolmycin (competitive inhibitor, produced by Streptomyces griseus, causes selective, mechanism-based inhibition of the bacterial enzyme, which preferentially binds indolmycin about 1500fold more tightly than its tryptophan substrate, binding structure analysis overview. Long range coupling to residues within an allosteric region called the D1 switch of BsTrpRS positions the Mg2+ ion in a manner that allows it to assist in transition state stabilization. The Mg2+ ion in the inhibited complex forms significantly closer contacts with non-bridging oxygen atoms from each phosphate group of ATP and three water molecules than occur in the (presumably catalytically competent) pre-transition state (preTS) crystal structures. This altered coordination stabilizes a ground state Mg2+-ATP-configuration, accounting for the high affinity inhibition of BsTrpRS by indolmycin) [Williams 2016]; indolmycin and ATP form a ternary complex with BsTrpRS [Williams 2016]
Ki in Geobacillus stearothermophilus: indolmycin Michaelis-Menten inhibition kinetics [Williams 2016]
IC50 in Geobacillus stearothermophilus: 0.000002 mM for indolmycin (pH 8.0, 37°C, recombinant enzyme) [Williams 2016]
KM in Geobacillus stearothermophilus: diphosphate exchange kinetics show non-reciprocal cooperativity between ATP and Trp [Retailleau 2003]; 0.000943 mM for L-tryptophan (wild type enzyme, in 0.1 M Tris-HCl (pH 7.5), 0.01 M potassium fluoride, 5 mM MgCl2, at 37°C) [Weinreb 2014]; 0.00527 mM for L-tryptophan (wild type enzyme, in 0.1 M Tris-HCl (pH 7.5), 0.01 M potassium fluoride, 5 mM MnCl2, at 37°C) [Weinreb 2014]
kcat in Geobacillus stearothermophilus: 4.88 s-1 for L-tryptophan (wild type enzyme, in 0.1 M Tris-HCl (pH 7.5), 0.01 M potassium fluoride, 5 mM MnCl2, at 37°C) [Weinreb 2014]; 5.45 s-1 for L-tryptophan (wild type enzyme, in 0.1 M Tris-HCl (pH 7.5), 0.01 M potassium fluoride, 5 mM MgCl2, at 37°C) [Weinreb 2014]
kcat/KM in Geobacillus stearothermophilus: 164 mM-1 s-1 for L-tryptophan (wild type enzyme, in 0.1 M Tris-HCl (pH 7.5), 0.01 M potassium fluoride, 5 mM MnCl2, at 37°C) [Weinreb 2014]; 1090 mM-1 s-1 for L-tryptophan (wild type enzyme, in 0.1 M Tris-HCl (pH 7.5), 0.01 M potassium fluoride, 5 mM MgCl2, at 37°C) [Weinreb 2014]
Function in Geobacillus stearothermophilus: evolution (an ancestral tryptophanyl-tRNA synthetase precursor achieves high catalytic rate enhancement without ordered ground-state tertiary structures. The TrpRS Urzyme catalytic activity arises neither from tiny amounts of wild-type enzyme, nor from a separate population of folded and highly active Urzyme molecules not in equilibrium with the general population. AaRS Urzymes lack much of the mass of modern aaRS, retaining only a small portion of the hydrophobic cores of the full-length enzymes. AaRS Urzymes contain 120-130 amino acids, and consist of little more than is required to form intact active sites. They retain over 60% of the transition-state stabilization free energy for amino acid activation and the ability to aminoacylate tRNA. Further, they preserve about 20% of the Gibbs energies necessary to discriminate between competing amino acid substrates and preferentially activate amino acids from within, rather than outside, their own class. A major fraction of TrpRS Urzyme molecules contribute to the rate acceleration by transiently forming tight transition-state complexes) [Sapienza 2016]; 15N tryptophanyl-tRNA synthetase Urzyme structure analysis by heteronuclear single quantum coherence (HSQC) NMR spectroscopy supplemented by circular dichroism, thermal melting, and induced fluorescence of bound dye. TrpRS Urzyme is not a typical protein domain. Transition state stabilization and catalytic activity from molten globules, overview [Sapienza 2016]; both the ATP configuration and Mg2+ coordination in the human cytosolic (Hc)TrpRS preTS structure differ greatly from the BsTrpRS preTS structure. The effect of these differences is that catalysis occurs via a different transition state stabilization mechanism in HcTrpRS with a yet-to-be determined role for Mg2+ [Williams 2016]; physiological function (aminoacyl-tRNA synthetases maintain the fidelity of the genetic code by ensuring the charging of tRNA with its cognate amino acid) [Williams 2016]
Variants in Geobacillus stearothermophilus: multiple ligand binding conformation simulations with a virtual polyA mobile loop mutant and a virtual K111A mutant, interaction analysis, overview [Kapustina 2006]; D146A (site-directed mutagensis, the mutant shows highly reduced activity compared to the wild-type enzyme) [Pham 2007]; construction of a catalytically active wild-type and mutant TrpRS minimal catalytic domains, structures, overview [Pham 2007]
Subunits in Geobacillus stearothermophilus: schematic model of subunit and subsite organization of the homodimeric enzyme [Retailleau 2003]; open and closed enzyme conformations, overview [Kapustina 2006]; primary sequence analysis and comparison to other class I and to class II aminoacyl-tRNA transferases, aaRS domain organization and sequence conservation and the sense/antisense coding hypothesis, overview [Pham 2007]; 15N tryptophanyl-tRNA synthetase Urzyme structure analysis by heteronuclear single quantum coherence (HSQC) NMR spectroscopy supplemented by circular dichroism, thermal melting, and induced fluorescence of bound dye. Circular dichroism analysis demonstrates reversible folding of the alpha-helix formed by 61 of 130 residues [Sapienza 2016]
Molecular weight in Geobacillus stearothermophilus: sequence homology of E. coli and Bacillus stearothermophilus enzyme [Winter 1977]
pH optimum in Geobacillus stearothermophilus: 8 (ATP-diphosphate exchange assay at) [Retailleau 2003]; 8 (assay at) [Weinreb 2008, Williams 2016]
Temperature optimum in Geobacillus stearothermophilus: 37 °C (ATP-diphosphate exchange assay at) [Retailleau 2003]; 37 °C (assay at) [Weinreb 2008, Williams 2016]
Thermal stability in Geobacillus stearothermophilus: TrpRS Urzyme has substantially reduced hydrophobic stabilization with non-cooperative melting and cold-denaturation [Sapienza 2016]; 35 °C (a broad maximum stability is centered at about 35°C) [Sapienza 2016]
Stability in Geobacillus stearothermophilus: ligand-linked conformational stability changes associated with this catalytic cycle, overview [Kapustina 2006]; TrpRS Urzyme has substantially reduced hydrophobic stabilization with non-cooperative melting and cold-denaturation [Sapienza 2016]
Storage in Geobacillus stearothermophilus: -20°C [Carter 1982]
Crystal structure in Geobacillus stearothermophilus: crystallization of native enzyme and selenomethionyl enzyme complexed with ATP, L-tryptophan and analogue indolmycin by microdialysis, formation of high-affinity or low-affinity complexes with ATP at 1 mM and 10 mM, respectively, for microclinic crystals: 0.002 ml enzyme solution, containing 4 mg/ml protein and 50% v/v glycerol, plus 2 ml well solution, 42°C, 2 M potassium phosphate, pH 6.6, 20 mM MgCl2, and 2 mM tryptophan or 1 mM ATP, for tetragonal crystals: 35°C, precipitant solution containing 1 M sodium citrate, 10 mM ATP, 10 mM MgCl2, 0.05 mM tryptophanamide, crystal growth within 1 week, X-ray diffraction structure determination at 2.3 A for the selenomethionyl-enzyme and 2.2 A for the native enzyme, structural data and analysis [Retailleau 2003]; purified recombinant selenomethionine-substituted BsTrpRS in complex with ATP, Mg2+, and indolmycin are grown by vapor diffusion against a reservoir of 1.4 M potassium citrate and 0.1 M Hepes, pH 7.4, X-ray diffraction structure determination and analysis at 1.9 A resolution, PDB ID 5DK4 [Williams 2016]
Cloning in Geobacillus stearothermophilus: DNA and amino acid sequence determination and anaylsis, genetic structure, aaRS domain organization and sequence conservation and the sense/antisense coding hypothesis, overview, expression of FLAG-tagged wild-type and mutant enzymes and isolated catalytic domains in Escherichia coli strain BL21(DE3) inclusion bodies [Pham 2007]; expressed in Escherichia coli BL21(DE3)pLysS cells [Weinreb 2014]; recombinant expression of FLAG- and His-tagged enzyme in Escherichia coli strains BL21 and HSM174 in inclusion bodies, HSM174 cells produce about 5fold more enzyme protein [Sapienza 2016]; recombinant expression of His-tagged enzyme in Escherichia coli strain BL21(DE3)pLysS by autoinduction [Williams 2016]
Purification in Geobacillus stearothermophilus: recombinant FLAG-tagged wild-type and mutant enzymes and isolated catalytic domains from Escherichia coli strain BL21(DE3) soluble fraction by anti-FALG immunoaffinity chromatography and dialysis [Pham 2007]; Ni-NTA resin column chromatography [Weinreb 2014]; recombinant solubilized FLAG- and His-tagged enzyme from Escherichia coli strains BL21 and HSM174 by nickel affinity chromatography, gel filtration, and ultrafiltration [Sapienza 2016]; recombinant His-tagged enzyme from Escherichia coli strain BL21(DE3)pLysS by nickel affinity chromatography, followed by cleavage fo the tag by TEV protease, and dialysis [Williams 2016]
Renaturation in Geobacillus stearothermophilus: recombinant FLAG-tagged wild-type and mutant enzymes and isolated catalytic domains from Escherichia coli strain BL21(DE3) inclusion bodies by dilution in solubilization buffer containing 20 mM HEPES, pH 7.8, 6 M urea, 50 mM or 250 mM KCl, 5 mM MgCl2, 1 mM EDTA, 1 mM PMSF, 1 mM 2-mercaptoethanol, 5% glycerol, and dialysis [Pham 2007]; solubilization and refolding of recombinant FLAG- and His-tagged enzyme from Escherichia coli strains BL21 and HSM174 by homogenization in 100 mM sodium phosphate, and 6 M guanidinium hydrochloride, pH 7.2 before purification [Sapienza 2016]

Enzyme: EC 6.1.1.2: tryptophan-tRNA ligase.
Protein in Bacillus subtilis: mutant enzymes Trp92 to Phe, Trp92 to Gln and Trp92 to Ala [Chow 1992]; overexpressed in Escherichia coli [Ala 1993]; studied in [Hogue 1996, Jia 2002, Jia 2004, Zhang 2004]; purified homogenic recombinant wild-type enzyme [Xu 2002]
Names used in Bacillus subtilis: TrpRS [Jia 2002, Xu 2002, Jia 2004]; Tryptophanyl-tRNA synthase [Jia 2002, Xu 2002]; BsTRpRS [Zhang 2004]
Protein in Aeropyrum pernix K1: studied in [Tsuchiya 2009]
Names used in Aeropyrum pernix K1: TrpRS [Tsuchiya 2009]; Tryptophanyl-tRNA synthetase [Tsuchiya 2009]
Protein in Geobacillus stearothermophilus: studied in [Carter Jr. 1994, Winter 1977, Carter 1982, Coleman 1984, Pham 2007, Weinreb 2008, Sapienza 2016]; trpS (P00953) (purified native and selenomethionyl enzyme) [Retailleau 2003]; trpS (P00953) [Kapustina 2006, Weinreb 2014, Williams 2016]
Names used in Geobacillus stearothermophilus: TrpRS [Retailleau 2003, Kapustina 2006, Pham 2007, Weinreb 2008, Weinreb 2014, Williams 2016]; Tryptophanyl-tRNA synthase [Retailleau 2003]; Tryptophanyl-tRNA synthetase [Kapustina 2006, Pham 2007, Weinreb 2014, Sapienza 2016, Williams 2016]; the enzyme belongs to the class I aminoacyl-tRNA transferases [Pham 2007]; trytophanyl-tRNA synthetase [Weinreb 2008]; TrpRS Urzyme [Sapienza 2016]; BsTRpRS [Williams 2016]

References:
[Chow 1992] Chow, K.C.; Xue, H.; Shi, W.; Wong, J.T.F. Mutational identification of an essential tryptophan in tryptophanyl-tRNA synthetase of Bacillus subtilis (1992), J. Biol. Chem., 267, 9146-9149.
[Ala 1993] Ala, P.; Xue, H.; Leung, L.; Xue, Y.Q.; Wong, J.T.F.; Yang, D.S.C. Crystallization of Bacillus subtilis tryptophanyl-tRNA synthetase (1993), J. Mol. Biol., 230, 1089-1090.
[Hogue 1996] Hogue, C.W.V.; Doublie, S.; Xue, H.; Wong, J.T.; Carter, C.W.; Szabo, A.G. A concerted tryptophanyl-adenylate-dependent conformational change in Bacillus subtilis tryptophanyl-tRNA synthetase revealed by the fluorescence of Trp92 (1996), J. Mol. Biol., 260, 446-466.
[Carter Jr. 1994] Carter Jr., C.W.; Doublie, S.; Coleman, D.E. Quantitative analysis of crystal growth. Tryptophanyl-tRNA synthetase crystal polymorphism and its relationship to catalysis (1994), J. Mol. Biol., 238, 346-365.
[Winter 1977] Winter, G.P.; Hartley, B.S.; McLachlan, A.D.; Lee, M.; Muench, K.H. Sequence homologies between the tryptophanyl tRNA synthetases of Bacillus stearothermophilus and Escherichia coli (1977), FEBS Lett., 82, 348-350.
[Carter 1982] Carter, C.W.; Green, D.C. Use of chromatofocusing in the purification of tryptophanyl-tRNA synthetase from Bacillus stearothermophilus (1982), Anal. Biochem., 124, 327-332.
[Coleman 1984] Coleman, D.E.; Carter, C.W. Crystals of Bacillus stearothermophilus tryptophanyl-tRNA synthetase containing enzymatically formed acyl transfer product. Tryptophanyl-ATP, an active site marker for the 3' CCA terminus of tryptophanyl-tRNATrp (1984), Biochemistry, 23, 381-385.
[Jia 2002] Jia, J.; Xu, F.; Chen, X.; Chen, L.; Jin, Y.; Wang, D.T. Two essential regions for tRNA recognition in Bacillus subtilis tryptophanyl-tRNA synthetase (2002), Biochem. J., 365, 749-756.
[Xu 2002] Xu, F.; Jiang, G.; Li, W.; He, X.; Jin, Y.; Wang, D. Three G.C base pairs required for the efficient aminoacylation of tRNATrp by tryptophanyl-tRNA synthetase from Bacillus subtilis (2002), Biochemistry, 41, 8087-8092.
[Retailleau 2003] Retailleau, P.; Huang, X.; Yin, Y.; Hu, M.; Weinreb, V.; Vachette, P.; Vonrhein, C.; Bricogne, G.; Roversi, P.; Ilyin, V.; Carter, C.W., Jr. Interconversion of ATP binding and conformational free energies by tryptophanyl-tRNA synthetase: structures of ATP bound to open and closed, pre-transition-state conformations (2003), J. Mol. Biol., 325, 39-63.
[Jia 2004] Jia, J.; Chen, X.L.; Guo, L.T.; Yu, Y.D.; Ding, J.P.; Jin, Y.X. Residues Lys-149 and Glu-153 switch the aminoacylation of tRNA(Trp) in Bacillus subtilis (2004), J. Biol. Chem., 279, 41960-41965.
[Zhang 2004] Zhang, Z.; Alfonta, L.; Tian, F.; Bursulaya, B.; Uryu, S.; King, D.S.; Schultz, P.G. Selective incorporation of 5-hydroxytryptophan into proteins in mammalian cells (2004), Proc. Natl. Acad. Sci. USA, 101, 8882-8887.
[Kapustina 2006] Kapustina, M.; Carter, C.W. Computational studies of tryptophanyl-tRNA synthetase: activation of ATP by induced-fit (2006), J. Mol. Biol., 362, 1159-1180.
[Pham 2007] Pham, Y.; Li, L.; Kim, A.; Erdogan, O.; Weinreb, V.; Butterfoss, G.L.; Kuhlman, B.; Carter, C.W. A minimal TrpRS catalytic domain supports sense/antisense ancestry of class I and II aminoacyl-tRNA synthetases (2007), Mol. Cell, 25, 851-862.
[Weinreb 2008] Weinreb, V.; Carter, C.W. Mg2+-free Bacillus stearothermophilus tryptophanyl-tRNA synthetase retains a major fraction of the overall rate enhancement for tryptophan activation (2008), J. Am. Chem. Soc., 130, 1488-1494.
[Tsuchiya 2009] Tsuchiya, W.; Hasegawa, T. Molecular recognition of tryptophan tRNA by tryptophanyl-tRNA synthetase from Aeropyrum pernix K1 (2009), J. Biochem., 145, 635-641.
[Weinreb 2014] Weinreb, V.; Li, L.; Chandrasekaran, S.N.; Koehl, P.; Delarue, M.; Carter, C.W. Enhanced amino acid selection in fully evolved tryptophanyl-tRNA synthetase, relative to its urzyme, requires domain motion sensed by the D1 switch, a remote dynamic packing motif (2014), J. Biol. Chem., 289, 4367-4376.
[Sapienza 2016] Sapienza, P.J.; Li, L.; Williams, T.; Lee, A.L.; Carter, C.W. An ancestral tryptophanyl-tRNA synthetase precursor achieves high catalytic rate enhancement without ordered ground-state tertiary structures (2016), ACS Chem. Biol., 11, 1661-1668 .
[Williams 2016] Williams, T.L.; Yin, Y.W.; Carter, C.W. Selective inhibition of bacterial tryptophanyl-tRNA synthetases by indolmycin is mechanism-based (2016), J. Biol. Chem., 291, 255-265 .